Reduced, Swimming performance
Key event 1005, AOP-Wiki

Level of organisation: Individual
Component: process aquatic locomotion (NBO:0000371), action decreased
Upstream events: Reduced, Posterior swim bladder inflation; Reduced, Anterior swim bladder inflation; Notochord distortion or malformations; Inhibition, Fin regeneration; Increased, Ataxia, paralysis, or hyperactivity
Downstream events: Increased Mortality; Growth, reduction; Decreased, survival; Decrease, Population growth rate; Increase, nerve spasm
Taxa (evidence): zebrafish (high), teleost fish (high), fathead minnow (high)
Life stages: Larvae (moderate), Juvenile (moderate), Adult (moderate)
Sex: Unspecific (high)

Part of:
- Deiodinase 2 inhibition leading to increased mortality via reduced posterior swim bladder inflation (AOP 155, as key event)
- Deiodinase 2 inhibition leading to increased mortality via reduced anterior swim bladder inflation (AOP 156, as key event)
- Deiodinase 1 inhibition leading to increased mortality via reduced posterior swim bladder inflation (AOP 157, as key event)
- Deiodinase 1 inhibition leading to increased mortality via reduced anterior swim bladder inflation (AOP 158, as key event)
- Thyroperoxidase inhibition leading to increased mortality via reduced anterior swim bladder inflation (AOP 159, as key event)
- Inhibition of lysyl oxidase leading to enhanced chronic fish toxicity (AOP 242, as key event)
- Glucocorticoid Receptor Agonism Leading to Impaired Fin Regeneration (AOP 334, as key event)
- Thyroid Peroxidase Inhibition Leading to Reduced, Swimming Performance via Hypomyelination (AOP 605, as key event)
- Thyroid Hormone Excess Leading to Reduced, Swimming Performance via Hypomyelination (AOP 608, as key event)
- Behavioral abnormalities due to increased expression of dopamine transporter and receptor-related genes (AOP 611, as key event)

How it works:
Adequate swimming performance in fish is essential for behaviour such as foraging, predator avoidance and reproduction.

How it is measured or detected:
For fish larvae, automated observation and tracking systems are commercially available and increasingly used for measuring swimming performance including distance travelled, duration of movements, swimming speed, etc. This kind of measurements is often included in publications describing effects of chemicals in zebrafish larvae (Hagenaars et al., 2014; Stinckens et al., 2016; Vergauwen et al., 2015).
For juvenile and adult fish, measurements of swim performance vary. However, in some circumstances, swim tunnels have been used to measure various data (Fu et al., 2013).
Little and Finger (1990) discussed swimming behavior as an indicator of sublethal toxicity in fish.

Taxonomic applicability:
Taxonomic: Importance of swimming performance for natural behaviour is generally applicable to fish and tho other taxa that rely on swimming to support vital behaviours.
Life stage: Importance of swimming performance for natural behaviour is generally applicable across all free-swimming life stages, i.e., post-embryonic life stages.
Sex: Importance of swimming performance for natural behaviour is generally applicable across sexes.

References:
Fu C, Cao ZD, Fu SJ. 2013. The effects of caudal fin loss and regeneration on the swimming performance of three cyprinid fish species with different swimming capactities. The Journal of Experimental Biology 216:3164-3174. doi:10.1242/jeb.084244
Hagenaars, A., Stinckens, E., Vergauwen, L., Bervoets, L., Knapen, D., 2014. PFOS affects posterior swim bladder chamber inflation and swimming performanceof zebrafish larvae. Aquat. Toxicol. 157, 225–235.
Little EE, Finger SE. 1990. Swimming behavior as an indicator of sublethal toxicity in fish. Environmental Toxicology and Chemistry. 9(1):13-19.
Stinckens, E., Vergauwen, L., Schroeder, A.L., Maho, W., Blackwell, B., Witter, H.,Blust, R., Ankley, G.T., Covaci, A., Villenueve, D.L., Knapen, D., 2016. Disruption of thyroid hormone balance after 2-mercaptobenzothiazole exposure causes swim bladder inflation impairment—part II: zebrafish. Aquat. Toxicol. 173:204-17.
Vergauwen, Lucia; Nørgaard Schmidt, Stine; Maho, Walid; Stickens, Evelyn; Hagenaars, An; Blust, Ronny; Mayer, Philipp; Covaci, Adrian; Knapen, Dries. 2014. A high throughput passive dosing format for the Fish Embryo Acute Toxicity test. Chemosphere. 139: 9-17.